Working model for the role of the miR-29 family in TGFB2–mediated signaling
Coordinated Regulation of Extracellular Matrix Synthesis by the MicroRNA-29 Family in the Trabecular Meshwork. Guadalupe Villarreal, et al. Invest Ophthalmol Vis Sci. 2011 May;52(6):3391-3397. PMC3109034, F6

Working model for the role of the miR-29 family in TGF-β2–mediated signaling. TGF-β2 stimulation activates SMAD3 signaling, which is necessary for both miR-29b expression and ECM induction by TGF-β2. Concurrently, TGF-β2 suppresses miR-29b levels by an unidentified molecular pathway dominant over that mediated by SMAD3 signaling. TGF-β2 stimulation also results in the induction of miR-29a expression. Together, the miR-29 family functions as an important modulator of ECM synthesis by TGF-β2.

Candidate Homo sapiens genes, from OCR of the figure and alias matching: SMAD3, MIR29A, MIR29C
